Organism: Homo sapiens

Regulation collected from pathway and interaction resources:
- Signalling regulators without a cited paper, each inhibits [this gene product]: GNB5, PRKACA [KEGG]
- hsa-miR-218 targets the mRNA of [this gene product] [miRTarBase; PMID 32821163, 38577025]
- hsa-miR-124-3p targets the mRNA of [this gene product] [miRTarBase; PMID 38577025]
- hsa-miR-23b-3p targets the mRNA of [this gene product] [miRTarBase; PMID 38577025]
- Binding partners, no direction known: HDAC3 [HPRD, Lit-BM-17; PMID 16033423]; HDAC4 [BioGRID, HINT, HPRD, Lit-BM-17; PMID 28319066, 16033423]; [this gene product] [BioGRID, HINT, Lit-BM-17; PMID 17130457, 19407373]

Intercellular roles and location: intracellular

Target: NACC1
Identifier: Q96RE7
Protein name: Nucleus accumbens-associated protein 1